Reaction: ssRNAs + H2O = Ribonucleoside-Monophosphates
Not balanced or not checked.

The same reaction in each source database:
- ModelSEED: H2O + ssRNAs = Ribonucleoside-Monophosphates

Names: Physarum polycephalum ribonuclease; 3.1.26.1-RXN.c
EC numbers: 3.1.26.1 (Physarum polycephalum ribonuclease)
Source identifiers: ModelSEED rxn17825
MetaNetX MNXR174264
